Phospholipid metabolism in Acholeplasma laidlawii (strain PG-8A)

Class: Lipid metabolism

Member: Phosphate acyltransferase, gene plsX (ACL_0227), UniProt A9NES3, EC 2.3.1.274
  a fatty acyl-[ACP] + phosphate = an acyl phosphate + holo-[ACP] [RHEA:42292]
  Location: Cytoplasm
  Evidence for the pathway: by sequence model
